Inhibition of Fyna leads to Inhibition of Plxna2
Key event relationship 2402, AOP-Wiki
Upstream event: Inhibition of Fyna
Downstream event: Inhibition of Plxna2

Taxa (evidence): zebrafish (high), mouse (high), human (high)
Life stages: Larvae (high)
Sex: Unspecific (high)

Part of:
- Inhibition of Fyna leading to increased mortality via decreased eye size (Microphthalmos) (AOP 399)

Description:
Normally, Fyna phosphorylates Plxna2, allowing Plxna2 to effectively bind semaphorin signals. When Fyna is inhibited, the phosphorylation of Plxna2 is inhibited and the Plxna2 function as a semaphorin receptor is inhibited.

Weight of evidence:
Fyna (Src family tyrosine kinase A) is a non receptor tyrosine. Protein kinases enable transfer of γ phosphate of ATP to specific amino acids of protein substrates (tyrosine, serine, threonine, or even histidine residues) (Saito, 2001). Phosphorylation of certain tyrosine residues changes the enzymatic activity of tyrosine kinases and regulates specificity for substrate binding, localization, and recruitment of downstream signaling proteins (Hanrs & Hunter2, 1995). Plxna2 is one of the Fyna downstream signaling proteins. In mice Fyn was discovered to constitutively associate with and phosphorylate the intracellular region of Plxna1 and Plxna2 (Sasaki et al., 2002).

Biological plausibility:
Fyna (Src family tyrosine kinase A) induces phosphorylation of plexins (plxna2) (Sasaki et al., 2002;St. Clair et al., 2018 ). Inhibition of Fyna leads to reduced Plxna2 phosphorylation and results in inhibition of its activity.
-
To show that FYN induces PLXNA2 tyrosine phosphorylation HEK293 cells were transfected with expression plasmids encoding Flag-tagged PLXNA2 and either FYN wild-type (WT) or a kinase dead (KD) point mutant of Fyn. PLXNA2 showed prominent tyrosine phosphorylation when FYN WT was coexpressed and this phosphorylation was absent when FYN KD was coexpressed. These results are consistent with the findings of others (Sasaki et al., 2002) and demonstrate tyrosine phosphorylation events on Plxna2 that are induced by Fyna kinase activity (St. Clair et al., 2018).
-
Using zebrafish as a model organism, (St. Clair et al., 2018) investigated the in vivo functional significance of phosphorylation sites and found that Fyna-dependent Plxna2 phosphorylation is critical for zebrafish eye development. Fyna was shown to induce phosphorylation of two conserved sites on Plxna1 and Plxna2. Y1605 and Y1677 are the major Fyn-dependent sites of Plxna2 tyrosine phosphorylation.

Empirical evidence:
No data.

Uncertainties and inconsistencies:
No known inconsistencies.

Known modulating factors:
No data.

Quantitative understanding:
No data.

Response-response relationship:
No data.

Time scale:
No data.

Feedback loops:
No data.

Taxonomic applicability:
KER described here has been established mostly in zebrafish and other vertebrate models. Research suggests that Fyn-dependent phosphorylation is a key feature of vertebrate Plxna1 and Plxna2 signal transduction which is essential for zebrafish eye development (St. Clair et al., 2018).

References:
Hanrs, S. K., & Hunter, T. (1995). The eukaryotic protein kinase superfamily: idnase. (catalytic) domain structure and classification. https://doi.org/10.1096/fasebj.9.8.7768349
Saito, H. (2001). Histidine phosphorylation and two-component signaling in eukaryotic cells. Chemical Reviews, 101(8), 2497–2509. https://doi.org/10.1021/cr000243+
St. Clair, R. M., Emerson, S. E., D’Elia, K. P., Marion, W. E., Schmoker, A. M., Ebert, A. M., & Ballif, B. A. (2018). Fyn-dependent phosphorylation of PlexinA1 and PlexinA2 at conserved tyrosines is essential for zebrafish eye development. FEBS Journal, 285(1), 72–86. https://doi.org/10.1111/febs.14313
Sasaki, Y., Cheng, C., Uchida, Y., Nakajima, O., Ohshima, T., Yagi, T., Taniguchi, M., Nakayama, T., Kishida, R., Kudo, Y., Ohno, S., Nakamura, F., & Goshima, Y. (2002). Fyn and Cdk5 Mediate Semaphorin-3A Signaling, Which Is Involved in Regulation of Dendrite Orientation in Cerebral Cortex drite guidance in the cerebral cortex. We propose a signal transduction pathway in which Fyn and Cdk5 mediate neuronal guidance regula. Neuron, 35, 907–920.
ZFIN Gene: plxna2. (n.d.). Retrieved March 15, 2021, from http://zfin.org/ZDB-GENE-090311-6